One subsystem of iSB619, a genome-scale metabolic model of Staphylococcus aureus subsp. aureus N315: 8 reactions and 10 genes.

1. L-asparaginase, EC 3.5.1.38, 3.5.5.4, 3.5.1.1
   L-Asparagine + H2O → L-Aspartate + Ammonium  (cytosol)
   Genes: SA_RS07425

2. Carbamate kinase, EC 2.7.2.2
   ATP + CO2 + Ammonium → ADP + Carbamoyl phosphate + 2 H+  (cytosol)
   Genes: SA_RS05765 or SA_RS13905

3. Nitrite reductase (NADH)
   4 H+ + 3 NADH + Nitrite → H2O + 3 NAD+ + Ammonium hydroxide  (cytosol)
   Genes: SA_RS12550 and SA_RS12545

4. NH4OH dissociation
   H+ + Ammonium hydroxide ⇌ H2O + Ammonium  (cytosol)

5. Nitrite reductase (NADPH), EC 1.7.1.4
   4 H+ + 3 NADPH + Nitrite → H2O + 3 NADP+ + Ammonium hydroxide  (cytosol)
   Genes: SA_RS12550 and SA_RS12545

6. Glutamine synthetase, EC 6.3.1.2
   ATP + L-Glutamate + Ammonium → ADP + L-Glutamine + H+ + Phosphate  (cytosol)
   Genes: SA_RS06490

7. Glutamate synthase  NADH2, EC 1.4.1.14
   2-Oxoglutarate + L-Glutamine + H+ + NADH → 2 L-Glutamate + NAD+  (cytosol)
   Genes: (SA_RS12915 or SA_RS02445) and SA_RS02450

8. Glutamate dehydrogenase  NAD, EC 1.4.1.3, 1.4.1.2, 1.4.1.4
   L-Glutamate + H2O + NAD+ → 2-Oxoglutarate + H+ + NADH + Ammonium  (cytosol)
   Genes: SA_RS04660

Subsystem: Nitrogen Metabolism